Left side:
- mandelate: CHEBI:25147; formula C8H7O3, charge -1; SMILES O=C([O-])C(O)c1ccccc1
- O2 [dioxygen]: CHEBI:15379; formula O2, charge 0; SMILES O=O
Right side:
- phenylglyoxylate: CHEBI:36656; formula C8H5O3, charge -1; SMILES O=C([O-])C(=O)c1ccccc1
- H2O2 [hydrogen peroxide]: CHEBI:16240; formula H2O2, charge 0; SMILES OO
Reaction SMILES (left to right): O=C([O-])C(O)C1=CC=CC=C1.O=O>>O=C([O-])C(=O)C1=CC=CC=C1.[H]OO[H]
Status: approved, chemically balanced.

Enzymes curated in Swiss-Prot (4 proteins, 4 organisms):
- Lactobacillus jensenii: F6H94_08130, L-lactate oxidase (A0A5N1I561; experimental; PMID:34555022)
- Lysinibacillus sphaericus (strain C3-41): Bsph_0911, L-lactate oxidase (B1HZY7; experimental; PMID:34555022)
- Talaromyces stipitatus (strain ATCC 10500 / CBS 375.48 / QM 6759 / NRRL 1006) (Penicillium stipitatum): TSTA_043820, L-lactate dehydrogenase (cytochrome) (B8MKR3; experimental; PMID:34555022)
- Rattus norvegicus (Rat): Hao2, 2-Hydroxyacid oxidase 2 (Q07523; physiological direction left-to-right; curator inference; PMID:3061453)

Literature: PMID:34555022

These participants make up RHEA:68968: mandelate + O2 = phenylglyoxylate + H2O2
Gene Ontology function: GO:0033714 secondary-alcohol oxidase activity
Specific form of: a secondary alcohol + O2 = a ketone + H2O2 (RHEA:23180); a 2-hydroxy carboxylate + O2 = a 2-oxocarboxylate + H2O2 (RHEA:67936)
